A lipid-related gene of Rattus norvegicus (LIPID MAPS Proteome Database).

EC Number: 3.1.4.12
Summary: mRNA accumulation occurs in a growth arrested confluent monolayer but not in subconfluent cells; may play a role in regulation of cell growth [RGD, Feb 2006]
Catalytic Activity: Sphingomyelin + H(2)O = N-acylsphingosine + phosphocholine
Cofactor: Name=Mg(2+); Xref=ChEBI:CHEBI:18420; Evidence= ;
Function: Catalyzes the hydrolysis of sphingomyelin to form ceramide and phosphocholine. Ceramide mediates numerous cellular functions, such as apoptosis and growth arrest, and is capable of regulating these 2 cellular events independently. Also hydrolyzes sphingosylphosphocholine. Regulates the cell cycle by acting as a growth suppressor in confluent cells. Acts as a regulator of postnatal development and participates in bone and dentin mineralization. Overexpression enhances cell death, suggesting that it may be involved in apoptosis control. May be involved in IL-1-beta-induced JNK activation in hepatocytes. May act as a mediator in transcriptional regulation of NOS2/iNOS via the NF- kappa-B activation under inflammatory conditions
Pathway: Lipid metabolism; sphingolipid metabolism.
Ptm: Palmitoylated, palmitoylation-deficient proteins are targeted for lysosomal degradation
Similarity: Belongs to the neutral sphingomyelinase family
Subcellular Location: Golgi apparatus membrane; Lipid-anchor. Cell membrane {ECO:0000250}; Lipid-anchor . Note=May localize to detergent-resistant subdomains of Golgi membranes of hypothalamic neurosecretory neurons
Tissue Specificity: In brain sections, it is restricted to neurons and especially prominent in large cells, including Purkinje cells, pyramidal cells, neurons of the dentate gyrus granular layer, and neurons in the pontine nuclei. Also present in the hypothalamic nuclei, neurons in the piriform cortex, and nuclei of the brainstem (at protein level). Mainly expressed in brain and jejunum. Weakly or not expressed in heart, spleen, lung, liver, kidney and testis
KEGG pathways: Metabolic pathways; Sphingolipid metabolism
Reactome pathways: Glycosphingolipid metabolism; Metabolism; Metabolism of lipids and lipoproteins; Sphingolipid metabolism
GO function: metal ion binding (IEA); sphingomyelin phosphodiesterase activity (IEA)
GO process: cell cycle (IEA); multicellular organismal development (IEA); sphingolipid metabolic process (IEA)
GO component: Golgi apparatus (IEA); plasma membrane (IEA)
Domains: Endonuclease/exonuclease/phosphatase

The entry described above is Smpd3, sphingomyelin phosphodiesterase 3, neutral membrane (Rattus norvegicus).